# hsa-miR-4523

Organism: Homo sapiens
Source: miRTarBase
Content: experimentally tested microRNA to target interactions; genes are those of the organism named

Weak evidence from HITS-CLIP, PMID 23313552 (1):
- DYRK2 (dual specificity tyrosine phosphorylation regulated kinase 2)

Weak evidence from HITS-CLIP, PMID 23824327 (1):
- CASTOR2 (cytosolic arginine sensor for mTORC1 subunit 2)

Weak evidence from PAR-CLIP, PMID 20371350 (4):
CBX6, RBM12B, TMEM184A, TRMT112

Weak evidence from PAR-CLIP, PMID 21572407 (3):
PISD, RTL6, TOR4A

Weak evidence from PAR-CLIP, PMID 22012620 (1):
TOMM20

Weak evidence from PAR-CLIP, PMID 22100165 (1):
SESTD1

Weak evidence from PAR-CLIP, PMID 22291592 (1):
GPRC5B

Weak evidence from PAR-CLIP, PMID 23446348 (2):
KIF14 MKI67

Weak evidence from PAR-CLIP, PMID 23592263 (2):
ATP6V1B2, BBC3

Weak evidence from PAR-CLIP, PMID 26701625 (1):
MUC3A

Weak evidence from PAR-CLIP, PMID 27292025 (3):
ZDHHC24 CCDC125 NUCB1
